Pathway figure: The benzoate degradation pathway identified in P
Paper: The Target for the Pseudomonas putida Crc Global Regulator in the Benzoate Degradation Pathway Is the BenR Transcriptional Regulator . Renata Moreno, et al. J Bacteriol. 2008 Mar;190(5):1539-1545. PMC2258679, F1
Candidate Homo sapiens genes, from OCR of the figure and alias matching: DIO1, DIDO1, CISH, TYRP1, CDH3, KAT2B, ENPP1, ALKBH3, PCAT1

Caption: The benzoate degradation pathway identified in P. putida KT2440. (A) The genes are organized into three units. The products of the ben genes transform benzoate into catechol. The enzymes encoded by the cat genes allow the conversion of catechol into β-ketoadipate-enol-lactone, while those encoded by the pca genes allow further assimilation of this compound into acetyl-CoA and succinyl-CoA, which are fed into the tricarboxylic acid (TCA) cycle. The point of entry of the products generated by the protocatechuate branch of the β-ketoadipate pathway is indicated. (B) Organization of the ben, cat, and pca genes. The expression of the benABCD genes requires the BenR transcriptional activator and benzoate as an effector, while that of the cat genes is regulated by the CatR transcriptional activator, which requires cis,cis-muconate as an effector (). The expression of the pcaDC, pcaIJ, and pcaKF genes requires the PcaR transcriptional activator and β-ketoadipate as an effector ().
